3-oxo-(6Z)-hexadecenoyl-CoA + CoA = (4Z)-tetradecenoyl-CoA + acetyl-CoA
Rhea reaction RHEA:83135

Left side:
- 3-oxo-(6Z)-hexadecenoyl-CoA [3-oxo-(6Z)-hexadecenoyl-CoA(4−)]: CHEBI:232763; formula C37H58N7O18P3S, charge -4; SMILES CCCCCCCCC/C=C\CCC(=O)CC(=O)SCCNC(=O)CCNC(=O)[C@H](O)C(C)(C)COP(=O)([O-])OP(=O)([O-])OC[C@H]1O[C@@H](n2cnc3c(N)ncnc32)[C@H](O)[C@@H]1OP(=O)([O-])[O-]
- CoA [coenzyme A(4−)]: CHEBI:57287; formula C21H32N7O16P3S, charge -4; SMILES CC(C)(COP(=O)([O-])OP(=O)([O-])OC[C@H]1O[C@@H](n2cnc3c(N)ncnc32)[C@H](O)[C@@H]1OP(=O)([O-])[O-])[C@@H](O)C(=O)NCCC(=O)NCCS
Right side:
- (4Z)-tetradecenoyl-CoA [(4Z)-tetradecenoyl-CoA(4−)]: CHEBI:232764; formula C35H56N7O17P3S, charge -4; SMILES CCCCCCCCC/C=C\CCC(=O)SCCNC(=O)CCNC(=O)[C@H](O)C(C)(C)COP(=O)([O-])OP(=O)([O-])OC[C@H]1O[C@@H](n2cnc3c(N)ncnc32)[C@H](O)[C@@H]1OP(=O)([O-])[O-]
- acetyl-CoA [acetyl-CoA(4−)]: CHEBI:57288; formula C23H34N7O17P3S, charge -4; SMILES CC(=O)SCCNC(=O)CCNC(=O)[C@H](O)C(C)(C)COP(=O)([O-])OP(=O)([O-])OC[C@H]1O[C@@H](n2cnc3c(N)ncnc32)[C@H](O)[C@@H]1OP(=O)([O-])[O-]
Reaction SMILES (left to right): CCCCCCCCC/C=C\CCC(=O)CC(=O)SCCNC(=O)CCNC(=O)[C@H](O)C(C)(C)COP(=O)([O-])OP(=O)([O-])OC[C@H]1O[C@@H](N2C=NC3=C2N=CN=C3N)[C@H](O)[C@@H]1OP(=O)([O-])[O-].CC(C)(COP(=O)([O-])OP(=O)([O-])OC[C@H]1O[C@@H](N2C=NC3=C2N=CN=C3N)[C@H](O)[C@@H]1OP(=O)([O-])[O-])[C@@H](O)C(=O)NCCC(=O)NCCS>>CCCCCCCCC/C=C\CCC(=O)SCCNC(=O)CCNC(=O)[C@H](O)C(C)(C)COP(=O)([O-])OP(=O)([O-])OC[C@H]1O[C@@H](N2C=NC3=C2N=CN=C3N)[C@H](O)[C@@H]1OP(=O)([O-])[O-].CC(=O)SCCNC(=O)CCNC(=O)[C@H](O)C(C)(C)COP(=O)([O-])OP(=O)([O-])OC[C@H]1O[C@@H](N2C=NC3=C2N=CN=C3N)[C@H](O)[C@@H]1OP(=O)([O-])[O-]
Status: preliminary, chemically balanced.
Gene Ontology function: GO:0003988 acetyl-CoA C-acyltransferase activity
Comment: Inferred from experimental evidence in parent RHEA:78899.
Specific form of: a long-chain fatty acyl-CoA + acetyl-CoA = a long-chain 3-oxo-fatty acyl-CoA + CoA (RHEA:78899)

Enzymes curated in Swiss-Prot (6 proteins, 6 organisms):
- Bos taurus (Bovine): HADHB, Trifunctional enzyme subunit beta, mitochondrial (O46629; physiological direction left-to-right; by similarity)
- Homo sapiens (Human): HADHB, Trifunctional enzyme subunit beta, mitochondrial (P55084; physiological direction left-to-right; curator inference; PMID:1550553, PMID:38372965)
- Macaca fascicularis (Crab-eating macaque) (Cynomolgus monkey): HADHB, Trifunctional enzyme subunit beta, mitochondrial (Q8HXX4; physiological direction left-to-right; by similarity)
- Mus musculus (Mouse): Hadhb, Trifunctional enzyme subunit beta, mitochondrial (Q99JY0; physiological direction left-to-right; by similarity)
- Pan troglodytes (Chimpanzee): HADHB, Trifunctional enzyme subunit beta, mitochondrial (Q5R1W7; physiological direction left-to-right; by similarity)
- Rattus norvegicus (Rat): Hadhb, Trifunctional enzyme subunit beta, mitochondrial (Q60587; physiological direction left-to-right; by similarity)

Literature: PMID:26474213
